Relations of Homo sapiens MIR615 in Comparative Toxicogenomics Database, through Pathway Commons

MIR615 is affected by 17beta-estradiol [PMID 24877718]; 2,3,7,8-tetrachlorodibenzodioxine [PMID 30096437]; Licochalcone B [PMID 33647349]; PhIP [PMID 24877718]; Resveratrol [PMID 20637737, 22016468]; chromium(6+) [PMID 35101437]; hydrogen peroxide [PMID 26339600].